Reaction: ATP + 1-Phosphatidyl-myo-inositol = ADP + 1-Phosphatidyl-1D-myo-inositol 3-phosphate
Not balanced or not checked.
Compounds:
- ATP (MNXM3; chebi:30616), C10H12N5O13P3, charge -4, SMILES NC1=NC=NC2=C1N=CN2[C@@H]1O[C@H](COP(=O)([O-])OP(=O)([O-])OP(=O)([O-])[O-])[C@@H](O)[C@H]1O
- 1-Phosphatidyl-myo-inositol (MNXM730340; seedM:cpd11822)
- ADP (MNXM40333; chebi:456216), C10H12N5O10P2, charge -3, SMILES NC1=NC=NC2=C1N=CN2[C@@H]1O[C@H](COP(=O)([O-])OP(=O)([O-])[O-])[C@@H](O)[C@H]1O
- 1-Phosphatidyl-1D-myo-inositol 3-phosphate (MNXM726045; seedM:cpd12572), C11H15O16P2*2, charge -3, SMILES [*]C(=O)OC[C@H](COP(=O)([O-])O[C@@H]1[C@H](O)[C@H](OP(=O)([O-])[O-])[C@@H](O)[C@H](O)[C@H]1O)OC([*])=O

The same reaction in each source database:
- ModelSEED: ATP + 1-Phosphatidyl-myo-inositol = ADP + H+ + 1-Phosphatidyl-1D-myo-inositol 3-phosphate

Names: ATP:1-phosphatidyl-1D-myo-inositol 3-phosphotransferase; Phosphatidylinositol kinase homolog TOR1; R03362; phosphatidylinositol 3-kinase
EC numbers: 2.7.1.137 (phosphatidylinositol 3-kinase)
Source identifiers: ModelSEED rxn06366
MetaNetX MNXR146066
